Pathway figure: Antisense Drugs Make Sense for Neurological Diseases
Paper: Antisense Drugs Make Sense for Neurological Diseases. C. Frank Bennett, et al. Annu Rev Pharmacol Toxicol. ;61:831-852. PMC8682074, F2

Caption: Non-RNA degradation antisense mechanisms (occupancy only). RNA is transcribed from DNA into a precursor form (pre-mRNA) which is undergoes several post-transcriptional processing events, such as splicing to remove intronic sequences and polyadenylation to form the mature RNA (mRNA). The mRNA is exported out of the nucleus to the cytoplasm where it is translated into its protein product. ASOs can be designed to modify RNA processing events in the nucleus such as modulate RNA splicing to exclude or include a protein coding exon. In some cases, excluding specific exons could result in a truncated protein product or alternatively, the RNA missing a specific exon is recognized by the cell as mis-spliced and is degraded by the non-sense mediated decay (NMD) pathway. ASOs can also be designed to alter polyadenylation site selection resulting in loss of RNA regulatory sequences in 3’-untranslated regions of the RNA. In the cytoplasm, ASOs can be designed to decrease translation of the RNA into proteins by binding to sequences in the 5’-untranslated region of the mRNA or by blocking microRNA binding to the RNA. ASOs can also be designed to block translation starting at an upstream open reading frame (uORF) or disrupt regulatory RNA structures resulting in an increase in protein translation.
